Curated chemical-gene interactions, Comparative Toxicogenomics Database
Organism: Rattus norvegicus

The compound results in increased activity of protein:
- Esr1 (PMID 12504345)

Compound: 4-(1-adamantyl)phenol (MeSH C432591)
